RSmad complex
Homo sapiens, CORUM

Affinity purification of proteins that selectively bind to activated RSmads.

Functions: nucleus; regulation of DNA-templated transcription; transforming growth factor beta receptor signaling pathway; regulation of RNA biosynthetic process
Purification: affinity chromatography technology
Reference: PMID 16751102

Subunits (10):
- ARID1B (AT-rich interaction domain 1B): AT-rich interactive domain-containing protein 1B
- CREBBP (CREB binding lysine acetyltransferase): CREB-binding protein
- NCOA3 (nuclear receptor coactivator 3): Nuclear receptor coactivator 3
- SMAD2 (SMAD family member 2): Mothers against decapentaplegic homolog 2
- SMAD3 (SMAD family member 3): Mothers against decapentaplegic homolog 3
- SMAD4 (SMAD family member 4): Mothers against decapentaplegic homolog 4
- SMARCA4 (SWI/SNF related BAF chromatin remodeling complex subunit ATPase 4): Transcription activator BRG1
- SMARCC1 (SWI/SNF related BAF chromatin remodeling complex subunit C1): SWI/SNF complex subunit SMARCC1
- SMARCC2 (SWI/SNF related BAF chromatin remodeling complex subunit C2): SWI/SNF complex subunit SMARCC2
- TRIM33 (tripartite motif containing 33): E3 ubiquitin-protein ligase TRIM33
